A compound

## Properties
  Formula: C9H11N3O2
  Exact mass: 193.0851
  Mol weight: 193.20

## Reactions
  4-[(Hydroxymethyl)nitrosoamino]-1-(3-pyridinyl)-1-butanone <=> this compound + Formaldehyde (R09431)
  this compound + H2O <=> 4-Hydroxy-1-(3-pyridinyl)-1-butanone + Nitrogen + H2O (R09435)

## Pathways
  Metabolism of xenobiotics by cytochrome P450 (map00980)
  Chemical carcinogenesis - DNA adducts (map05204)

## Networks
  DNA adduct formation (cancer) (nt06250)

Name of this compound: 4-(Nitrosoamino)-1-(3-pyridinyl)-1-butanone
KEGG compound C19564

## Cross-references
  PubChem: 124490236
  ChEBI: 82562
